# CCNK (cyclin K)

Organism: Homo sapiens
Source: CollecTRI2
Regulator class: candidate transcription cofactor
Content: signed links from curated resources and from text mining of abstracts (ExTRI2); counts in brackets are statements of an increase or a decrease

Activated targets (3):
- CCND1 (cyclin D1): ExTRI2 (2 up, 0 down); PMID 33042275
- CDK9 (cyclin dependent kinase 9): ExTRI2 (2 up, 0 down); PMID 17169370, 15276198
- IRS1 (insulin receptor substrate 1): ExTRI2; PMID 36145262

Repressed targets (3):
- STAT3 (signal transducer and activator of transcription 3): ExTRI2 (0 up, 2 down); PMID 12531804
- AR (androgen receptor): ExTRI2; PMID 36129942
- DDIT3 (DNA damage inducible transcript 3): ExTRI2; PMID 30209133

Targets with no sign in the literature, given a positive sign by the database's default rules (1):
- AURKB (aurora kinase B): ExTRI2; PMID 28670704
